Candidate Homo sapiens genes, from OCR of the figure and alias matching: TLR1, TLR3, TLR4, TLR5, TLR6, TLR8, TLR9, TLR2, TLR7, TLR10, MYD88

Caption: After stimulating goblet cells, the bacterial TLR ligand activates the intracellular signaling pathway, which in turn activates Myd88, ROS synthesis, and Nlrp6, triggering the exocytosis of the complex and the secretion of MUC2 by adjacent goblet cells. The goblet cells that undergo non-specific endocytosis are killed and expelled to the lumen.
Paper: The relationship between intestinal goblet cells and the immune response. Mingming Zhang, et al. Biosci Rep. 2020 Oct 30;40(10):BSR20201471. PMC7569202, F2
Pathway figure: Relationship between intestinal goblet cells and the immune response
